Endosulfan
Thalassoma pavo, Comparative Toxicogenomics Database, MeSH D004726

Endosulfan results in increased expression of mRNA:
- HRH1, HRH3 (PMID 16263506)
